Oleoyl-CoA (cpd00399) in ModelSEED biochemistry

formula C39H64N7O17P3S, charge -4, mass 1028.0; SMILES CCCCCCCC/C=C\CCCCCCCC(=O)SCCNC(=O)CCNC(=O)[C@H](O)C(C)(C)COP(=O)([O-])OP(=O)([O-])OC[C@H]1O[C@@H](n2cnc3c(N)ncnc32)[C@H](O)[C@@H]1OP(=O)([O-])[O-]; InChIKey XDUHQPOXLUAVEE-BPMMELMSSA-J

Synonyms: (9Z)-Octadecenoyl-CoA; (9Z)-octadec-9-enoyl-CoA(4-); (9Z)-octadecenoyl-CoA; 3'-phosphonatoadenosine 5'-{3-[(3R)-3-hydroxy-2,2-dimethyl-4-({3-[(2-{[(9Z)-octadec-9-enoyl]sulfanyl}ethyl)amino]-3-oxopropyl}amino)-4-oxobutyl] diphosphate}; cis-9-octadecenoyl-CoA(4-); cis-9-octadecenoyl-coenzyme A(4-); oleoyl-coenzyme A(4-); oloeyl-CoA (cis)

KEGG C00510; MetaCyc CPD-10278; ChEBI 57387; BiGG ocdce9coa

Formed in:
- O2 + 2 H+ + strcoa + 2 Ferrocytochrome b5 <=> H2O + Oleoyl-CoA + 2 Ferricytochrome b5 (rxn06134, EC 1.14.19.1)
- O2 + 2 H+ + strcoa + 2 Ferrocytochrome b5 <=> 2 H2O + Oleoyl-CoA + 2 Ferricytochrome b5 (rxn14024, EC 1.14.19.1)
- ATP + CoA + Oleate <=> PPi + AMP + Oleoyl-CoA (rxn32436, EC 6.2.1.3)
- Oleoyl-CoA [inside] <=> Oleoyl-CoA [outside] (rxn32522)
- ATP + CoA + octadecenoate (18:1(9Z)) <=> PPi + AMP + Oleoyl-CoA (rxn34955)
- O2 + 2 H+ + strcoa + 2 Fe(II)-[cytochrome b5] <=> 2 H2O + Oleoyl-CoA + 2 Fe(III)-[cytochrome b5] (rxn49297)
- O2 + 2 H+ + strcoa + Donor-H2 <=> 2 H2O + Oleoyl-CoA + Sulfur-Acceptors (rxn49681)
- NADPH + O2 + H+ + strcoa => 2 H2O + NADP + Oleoyl-CoA (rxn50743)
- FADH2 + (2E,9Z)-octadecenoyl-CoA => FAD + Oleoyl-CoA (rxn51267)
- ATP [inside] + CoA [inside] + H+ [outside] + Oleate [outside] <=> PPi [inside] + AMP [inside] + H+ [inside] + Oleoyl-CoA [inside] (rxn53205)
- O2 + 2 H+ + strcoa + 2 reduced [2Fe-2S]-[ferredoxin] <=> 2 H2O + Oleoyl-CoA + 2 oxidized [2Fe-2S]-[ferredoxin] (rxn55447)
Consumed in:
- H2O + Oleoyl-CoA => CoA + H+ + Oleate (rxn11711, EC 3.1.2.-, 3.1.2.2)
- H2O + Oleoyl-CoA <=> CoA + H+ + octadecenoate (18:1(9Z)) (rxn34620)
- Oleoyl-CoA + 1,2-Diacyl-sn-glycerol (1-hexadecanoyl,2-(11Z)-octadecenoyl, 16:0/18:1(11Z)) <=> CoA + Triacylglycerol (16:0/18:1(11Z)/18:1(9Z)) (rxn34802)
- Oleoyl-CoA + 1,2-Diacyl-sn-glycerol (1-hexadecanoyl,2-(9Z)-octadecenoyl, 16:0/18:1(9Z)) <=> CoA + Triacylglycerol (16:0/18:1(9Z)/18:1(9Z)) (rxn34808)
- Oleoyl-CoA + 1,2-Diacyl-sn-glycerol (1-octadecanoyl,2-(9Z)-octadecenoyl, 18:0/18:1(9Z)) <=> CoA + Triacylglycerol (18:0/18:1(9Z)/18:1(9Z)) (rxn34814)
- Oleoyl-CoA + 1,2-Diacyl-sn-glycerol (1,2-di-(11Z)-octadecenoyl, 18:1(11Z)/18:1(11Z)) <=> CoA + Triacylglycerol (18:1(11Z)/18:1(11Z)/18:1(9Z)) (rxn34820)
- Oleoyl-CoA + 1,2-Diacyl-sn-glycerol (1-(11Z)-octadecenoyl,2-(9Z)-octadecenoyl, 18:1(11Z)/18:1(9Z)) <=> CoA + Triacylglycerol (18:1(11Z)/18:1(9Z)/18:1(9Z)) (rxn34826)
- Oleoyl-CoA + 1,2-Diacyl-sn-glycerol (1-(9Z)-octadecenoyl,2-(11Z)-octadecenoyl, 18:1(9Z)/18:1(11Z)) <=> CoA + Triacylglycerol (18:1(9Z)/18:1(11Z)/18:1(9Z)) (rxn34832)
- Oleoyl-CoA + 1,2-Diacyl-sn-glycerol (1,2-di-(9Z)-octadecenoyl, 18:1(9Z)/18:1(9Z)) <=> CoA + Triacylglycerol (18:1(9Z)/18:1(9Z)/18:1(9Z)) (rxn34838)
- Oleoyl-CoA + 1-hexadecanoyl-sn-glycerol 3-phosphate <=> CoA + H+ + 1-Hexadecanoyl-2-(9Z-octadecenoyl)-sn-glycero-3-phosphate (rxn34857)
- Oleoyl-CoA + 1-octadecanoyl-sn-glycerol 3-phosphate <=> CoA + 1-octadecanoyl,2-(9Z)-octadecenoyl-sn-glycerol 3-phosphate (rxn34858)
- Oleoyl-CoA + 1-octadec-11-enoyl-sn-glycerol 3-phosphate <=> CoA + 1-(11Z)-octadecenoyl,2-(9Z)-octadecenoyl-sn-glycerol 3-phosphate (rxn34861)
- Oleoyl-CoA + 1-octadec-9-enoyl-sn-glycerol 3-phosphate <=> CoA + 1,2-di-(9Z)-octadecenoyl-sn-glycerol 3-phosphate (rxn34864)
- Glycerol-3-phosphate + Oleoyl-CoA <=> CoA + 1-octadec-9-enoyl-sn-glycerol 3-phosphate (rxn34961)
- Oleoyl-CoA + L-2-Lysophosphatidylethanolamine <=> CoA + phosphatidylethanolamine (18:0/18:1(9Z)) (rxn35142)
- Oleoyl-CoA + 1-Acyl-sn-glycero-3-phosphoethanolamine (18:1(11Z)) <=> CoA + phosphatidylethanolamine (18:1(11Z)/18:1(9Z)) (rxn35146)
- Oleoyl-CoA + 1-Acyl-sn-glycero-3-phosphoethanolamine (18:1(9Z)) <=> CoA + phosphatidylethanolamine (18:1(9Z)/18:1(9Z)) (rxn35150)
- O2 + 2 H+ + Oleoyl-CoA + 2 Fe(II)-[cytochrome b5] <=> 2 H2O + Linoleoyl-CoA + 2 Fe(III)-[cytochrome b5] (rxn49713)
- Oleoyl-CoA + 1-Palmitoylglycerol 3-phosphate <=> CoA + 1-hexadecanoyl-2-(9Z-octadecenoyl)-sn-glycero-3-phosphate (rxn50150)
- Oleoyl-CoA + a 1-acyl-sn-glycero-3-phosphocholine <=> CoA + 1-ACYL-2-OLEOYL-SN-GLYCERO-3-PHOSPHOCHOL (rxn50179)
- Oleoyl-CoA <=> (2E)-Octadecenoyl-CoA (rxn50369)
- Oleoyl-CoA + 1-16:0-2-lysophosphatidylinositol <=> CoA + 1-Hexadecanoyl-2-(9Z-octadecenoyl)-sn-glycero-3-phospho-1'-myo- inositol (rxn50436)
- Oleoyl-CoA + 1-acyl-sn-glycero-3-phosphoglycerol (n-C16:0) <=> CoA + 1-hexadecanoyl-2-(9Z-octadecenoyl)-sn-glycero-3-phospho-(1'-sn-glycerol) (rxn50439)
- Oleoyl-CoA + 1-Palmitoylglycerophosphocholine <=> CoA + 1-Hexadecanoyl-2-(9Z-octadecenoyl)-sn-glycero-3-phosphocholine (rxn50452)
- Oleoyl-CoA + 1-16:0-lysoPE <=> CoA + 1-Hexadecanoyl-2-(9Z-octadecenoyl)-sn-glycero-3-phosphoethanolamine (rxn50457)
- 2 NADPH + 2 H+ + Oleoyl-CoA <=> 2 NADP + CoA + (9Z)-octadecen-1-ol (rxn50493)
- H+ + Malonyl-CoA + Oleoyl-CoA <=> CoA + CO2 + 3-oxo-(11Z)-eicos-11-enoyl-CoA (rxn50511)
- Oleoyl-CoA + Sphinganine <=> CoA + H+ + N-(9Z-octadecenoyl)-sphinganine (rxn50523)
- O2 + 2 H+ + Oleoyl-CoA + Donor-H2 <=> 2 H2O + Linoleoyl-CoA + Sulfur-Acceptors (rxn50557)
- Oleoyl-CoA + 1-Acyl-sn-glycerol 3-phosphate <=> CoA + 1,2-(9Z-octadecenoyl)-sn-glycero-3-phosphate (rxn50614)
- Oleoyl-CoA + 1-(9Z,12Z)-octadecadienoyl-sn-glycero-3-phosphate <=> CoA + 1-(9Z,12Z)-octadecadienoyl-2-(9Z)-octadecenoyl-sn-glycero-3-phosphate (rxn50615)
- Oleoyl-CoA + 1-(9Z,12Z,15Z)-octadecatrienoyl-sn-glycero-3-phosphate <=> CoA + 1-(9Z,12Z,15Z)-octadecatrienoyl-2-(9Z)-octadecenoyl-sn-glycero-3-phosphate (rxn50616)
- Oleoyl-CoA + 1-heptadecanoyl-sn-glycero-3-phosphate <=> CoA + 1-heptadecanoyl-2-(9Z)-octadecenoyl-sn-glycero-3-phosphate (rxn50619)
- Oleoyl-CoA + 1-octadecanoyl-sn-glycerol 3-phosphate <=> CoA + 1-stearoyl-2-oleoyl-sn-glycerol 3-phosphate (rxn50622)
- Oleoyl-CoA + 1-(6Z,9Z,12Z-octadecatrienoyl)-sn-glycero-3-phosphate <=> CoA + (6Z,9Z,12Z)-octadecatrienoyl-2-(9Z)-octadecenoyl-sn-glycero-3-phosphate (rxn50625)
- Oleoyl-CoA + 1-eicosanoyl-sn-glycero-3-phosphate <=> CoA + 1-eicosanoyl-2-(9Z)-octadecenoyl-sn-glycero-3-phosphate (rxn50626)
- Oleoyl-CoA + 1-tetradecanoyl-sn-glycerol 3-phosphate <=> CoA + 1-tetradecanoyl-2-(9Z)-octadecenoyl-sn-glycero-3-phosphate (rxn50627)
- Glycerol-3-phosphate + Oleoyl-CoA <=> CoA + 1-Acyl-sn-glycerol 3-phosphate (rxn50628)
- Oleoyl-CoA + 1-Oleoylglycerophosphocholine <=> CoA + 1,2-(9Z-octadecenoyl)-sn-glycero-3-phosphocholine (rxn50643)
- Oleoyl-CoA + 1-(9Z-octadecenoyl)-sn-glycero-3-phospho-L-serine <=> CoA + 1,2-di-(9Z)-octadecenoyl-sn-glycero-3-phospho-L-serine (rxn50648)
- Oleoyl-CoA + 1-Acyl-sn-glycerol 3-phosphate <=> CoA + a 1-acyl-2-(9Z-octadecenoyl)-sn-glycero-3-phosphate (rxn50651)
- Oleoyl-CoA + 1-(5Z,8Z,11Z,14Z-eicosatetraenoyl)-sn-glycero-3-phosphate <=> CoA + 1-(5Z,8Z,11Z,14Z)-eicosatetraenoyl-2-(9Z)-octadecenoyl-sn-glycero-3-phosphate (rxn50657)
- Oleoyl-CoA + 1-(9Z-octadecenoyl)-sn-glycero-3-phosphoethanolamine <=> CoA + 1,2-(9Z-octadecenoyl)-sn-glycero-3-phosphoethanolamine (rxn50665)
- Oleoyl-CoA + 1-18:0-lysoPC <=> CoA + 1-18:0-2-18:1-phosphatidylcholine (rxn50669)
- Oleoyl-CoA + 1-acyl-sn-glycero-3-phosphoethanolamine (n-C18:0) <=> CoA + 1-18:0-2-18:1-phosphatidylethanolamine (rxn50670)
- Oleoyl-CoA + 1-hexadecanoyl-sn-glycero-3-phospho-L-serine <=> CoA + 1-Hexadecanoyl-2-(9Z-octadecenoyl)-sn-glycero-3-phosphoserine (rxn50672)
- Oleoyl-CoA + 1'-[1,2-diacyl-sn-glycero-3-phospho],3'-[1-acyl-sn-glycero-3-phospho]-glycerol <=> CoA + 1'-[1,2-diacyl-sn-glycero-3-phospho],3'-[1-acyl,2-(9Z)-octadecenoyl-sn-glycero-3-phospho]-glycerol (rxn50686)
- Oleoyl-CoA + 1',3'-bis-[1-acyl-sn-glycero-3-phospho]-glycerol <=> CoA + 1'-[1-acyl-2-(9Z)-octadecenoyl-sn-glycero-3-phospho],3'-[1-acyl,2-hydroxy-sn-glycero-3-phospho]-glycerol (rxn50687)
- Oleoyl-CoA + 1-acyl-sn-glycero-3-phospho-(1'-sn-glycerol) <=> CoA + 1-acyl-2-(9Z-octadecenoyl)-sn-glycero-3-phospho-(1'-sn-glycerol) (rxn50688)
- Oleoyl-CoA + 1-Acylglycerophosphoinositol <=> CoA + a 1-acyl-2-(9Z-octadecenoyl)-sn-glycero-3-phospho-(1D-myo-inositol) (rxn50689)
- Oleoyl-CoA + 1-Alkenylglycerophosphocholine <=> CoA + 1-O-(1Z)-alkenyl-2-(9Z)-octadecenoyl-sn-glycero-3-phosphocholine (rxn50690)
- Oleoyl-CoA + 1-Alkenylglycerophosphoethanolamine <=> CoA + 1-O-(1Z)-alkenyl-2-(9Z)-octadecenoyl-sn-glycero-3-phosphoethanolamine (rxn50691)
- Oleoyl-CoA + 1-acyl-sn-glycero-3-phosphoglycerol (n-C14:0) <=> CoA + 1-tetradecanoyl-2-(9Z-octadecenoyl)-sn-glycero-3-phospho-(1'-sn-glycerol) (rxn50694)
- Oleoyl-CoA + 1-acyl-sn-glycero-3-phosphoglycerol (n-C18:0) <=> CoA + 1-octadecanoyl-2-(9Z-octadecenoyl)-sn-glycero-3-phospho-(1'-sn-glycerol) (rxn50695)
- Oleoyl-CoA + 1-(9Z-octadecenoyl)-sn-glycero-3-phospho-(1'-sn-glycerol) <=> CoA + 1,2-di-(9Z-octadecenoyl)-sn-glycero-3-phospho-(1'-sn-glycerol) (rxn50696)
- Oleoyl-CoA + a 1-acyl-sn-glycero-3-phosphoethanolamine <=> CoA + 1-acyl-2-(9Z)-octadecenoyl-sn-glycero-3-phosphoethanolamine (rxn50713)
- Oleoyl-CoA + a 1-acyl-sn-glycero-3-phospho-L-serine <=> CoA + 1-acyl-2-(9Z-octadecenoyl)-sn-glycero-3-phospho-L-serine (rxn50714)
- Oleoyl-CoA + 1-O-hexadecyl-sn-glycero-3-phosphocholine <=> CoA + 1-O-hexadecyl-2-(9Z)-octadecenoyl-sn-glycero-3-phosphocholine (rxn50725)
- Oleoyl-CoA + 2-mono-C18:1 <=> CoA + 1,2-diolein (rxn50739)
- Oleoyl-CoA + 1-(9Z-octadecenoyl)-glycerol <=> CoA + 1,2-di-(9Z-octadecenoyl)-glycerol (rxn50740)
- Oleoyl-CoA + 1-decanoylglycerol <=> CoA + 1-decanoyl-2-(9Z-octadecenoyl)-glycerol (rxn50745)
- Oleoyl-CoA + 1-dodecanoylglycerol <=> CoA + 1-dodecanoyl-2-(9Z-octadecenoyl)-glycerol (rxn50759)
- Oleoyl-CoA + 1-tetradecanoylglycerol <=> CoA + 1-tetradecanoyl-2-(9Z-octadecenoyl)-glycerol (rxn50760)
- Oleoyl-CoA + 1-hexadecanoylglycerol <=> CoA + 1-hexadecanoyl-2-(9Z-octadecenoyl)glycerol (rxn50761)
- Oleoyl-CoA + 1-glyceryl stearate <=> CoA + 1-octadecanoyl-2-(9Z)-octadecenoylglycerol (rxn50762)
- Oleoyl-CoA + 1-(9Z,12Z-octadecadienoyl)-glycerol <=> CoA + 1-(9Z,12Z-octadecadienoyl)-2-(9Z-octadecenoyl)-glycerol (rxn50763)
- Oleoyl-CoA + 1-(9Z,12Z,15Z-octadecatrienoyl)-glycerol <=> CoA + 1-(9Z,12Z,15Z-octadecatrienoyl)-2-(9Z-octadecenoyl)-glycerol (rxn50764)
- Oleoyl-CoA + 1-Arachidonoylglycerol <=> CoA + 1-(5Z,8Z,11Z,14Z-eicosatetraenoyl)-2-(9Z-octadecenoyl)-glycerol (rxn50765)
- Oleoyl-CoA + 1,2-diolein <=> CoA + Glycerol trioleate (rxn50778)
- Oleoyl-CoA + n-Decanol <=> CoA + Decyl oleate (rxn50779)
- Oleoyl-CoA + Hexadecanol <=> CoA + hexadecanyl (9Z)-octadecenoate (rxn50780)
- Oleoyl-CoA + (9Z)-hexadecen-1-ol <=> CoA + 1-O-(9Z)-hexadecenyl (9Z)-octadecenoate (rxn50781)
- Oleoyl-CoA + 1-octadecanol <=> CoA + 1-O-octadecyl (9Z)-octadecenoate (rxn50782)
- Oleoyl-CoA + (9Z)-octadecen-1-ol <=> CoA + 1-O-(9Z)-octadecenyl (9Z)-octadecenoate (rxn50783)
- Oleoyl-CoA + 1-eicosanol <=> CoA + 1-O-eicosanyl (9Z)-octadecenoate (rxn50784)
- Oleoyl-CoA + 1-octadecanoyl-2-(5Z,8Z,11Z,14Z-eicosatetraenoyl)-sn-glycerol <=> CoA + 1-octadecanoyl-2-(5Z,8Z,11Z,14Z)-eicosatetraenoyl-3-(9Z)-octadecenoyl-sn-glycerol (rxn50791)
- Oleoyl-CoA + 1,3-di-(9Z-octadecenoyl)-glycerol <=> CoA + Glycerol trioleate (rxn50812)
- Oleoyl-CoA + 2,3-di-(9Z)-octadecenoyl-sn-glycerol <=> CoA + Glycerol trioleate (rxn50813)
- Oleoyl-CoA + 2-mono-C18:1 <=> CoA + 1,2-di-(9Z-octadecenoyl)-glycerol (rxn51095)
- Oleoyl-CoA + 1-O-hexadecyl-2-acetyl-sn-glycerol <=> CoA + 1-O-hexadecyl-2-acetyl-3-(9Z)-octadecenoyl-sn-glycerol (rxn51297)
- Cholesterol + Oleoyl-CoA <=> CoA + Cholesteryl oleate (rxn51390)
- Oleoyl-CoA + 1'-[1,2-di-(9Z,12Z-octadecadienoyl)-sn-glycero-3-phospho]-3'-[1-(9Z,12Z-octadecadienoyl)-sn-glycero-3-phospho]-glycerol <=> CoA + 1'-[1,2-di-(9Z,12Z-octadecadienoyl)-sn-glycero-3-phospho]-3'-[1-(9Z,12Z-octadecadienoyl)-2-(9Z-octadecenoyl)-sn-glycero-3-phospho]-glycerol (rxn51771)
- Oleoyl-CoA + 1-acyl-sn-glycero-3-phosphoethanolamine (n-C14:0) <=> CoA + 1-tetradecanoyl-2-(9Z-octadecenoyl)-sn-glycero-3-phosphoethanolamine (rxn51895)
- Carnitine + Oleoyl-CoA <=> CoA + (9Z)-octadec-9-enoylcarnitine (rxn51979)
- O2 + Oleoyl-CoA + reduced [NADPH--hemoprotein reductase] <=> H2O + H+ + (9Z)-18-hydroxyoctadec-9-enoyl-CoA + oxidized [NADPH--hemoprotein reductase] (rxn52016)
- Oleoyl-CoA + di-(9Z)-octadecenoylglycerol <=> CoA + Glycerol trioleate (rxn52153)
- H+ + Oleoyl-CoA + oxidized [electron-transfer flavoprotein] <=> Reduced electron-transferring flavoprotein + (2E,9Z)-octadecenoyl-CoA (rxn52439)
- Glycine + Oleoyl-CoA <=> CoA + H+ + N-(9Z-octadecenoyl)glycine (rxn53112)
- Oleoyl-CoA + Dopamine <=> CoA + H+ + N-Oleoyl dopamine (rxn53138)
- Oleoyl-CoA + Serotonin <=> CoA + H+ + N-(9Z-octadecenoyl)-serotonin (rxn53141)
- Oleoyl-CoA + Selachyl alcohol <=> CoA + 1-O-(9Z-octadecenyl)-mono-(9Z-octadecenoyl)-glycerol (rxn53873)
- Oleoyl-CoA + 1-O-(9Z-octadecenyl)-mono-(9Z-octadecenoyl)-glycerol <=> CoA + 1-O-(9Z-octadecenyl)-2,3-di-(9Z-octadecenoyl)glycerol (rxn53874)
- Oleoyl-CoA + Glycerophosphocholine <=> CoA + (9Z-octadecenoyl)-sn-glycero-3-phosphocholine (rxn54039)
- Oleoyl-CoA + 1,2-dihexanoyl-sn-glycerol <=> CoA + 1,2-dihexanoyl-3-(9Z-octadecenoyl)-sn-glycerol (rxn54116)
- Oleoyl-CoA + L-cysteinyl-[protein] <=> CoA + S-(9Z-octadecenoyl)-L-cysteinyl-[protein] (rxn54723)
- Oleoyl-CoA + Glycerophosphoethanolamine <=> CoA + (9Z-octadecenoyl)-sn-glycero-3-phosphoethanolamine (rxn55196)
- Oleoyl-CoA + 1-(10Z-heptadecenoyl)-sn-glycero-3-phosphoethanolamine <=> CoA + 1-(10Z-heptadecenoyl)-2-(9Z-octadecenoyl)-sn-glycero-3-phosphoethanolamine (rxn55797)
- H2O + Oleoyl-CoA => Adenosine 3-5-bisphosphate + 2 H+ + S-(9Z-octadecenoyl)-4'-phosphopantetheine (rxn55893)
- Oleoyl-CoA + 1,2-dihexanoylglycerol <=> CoA + 1,2-dihexanoyl-3-(9Z-octadecenoyl)-glycerol (rxn56487)